Reaction: lipid A-core oligosaccharide (E. coli K-12 core type) + H(+) + a phosphatidylethanolamine = lipid A-core oligosaccharide pyrophosphoethanolamine + a 1,2-diacyl-sn-glycerol
Mass and charge balanced.

The same reaction in each source database:
- MetaCyc: a phosphatidylethanolamine + lipid A-core oligosaccharide (E. coli K-12 core type) + H+ => a 1,2-diacyl-sn-glycerol + lipid A-core oligosaccharide pyrophosphoethanolamine

Names: lipid A phosphoethanolamine transferase
EC numbers: 2.7.8.43 (lipid A phosphoethanolamine transferase)
Source identifiers: MetaCyc RXN-14379
MetaNetX MNXR118651
